MNXR203344: reaction in the MetaNetX namespace

Reaction: a 5'-end dephospho-ribonucleoside-RNA + a ribonucleoside 3'-phosphate = a 5'-end 5'-dephospho-ribonucleotidyl-ribonucleotide-RNA + H2O
Not balanced or not checked.
Compounds:
- a 5'-end dephospho-ribonucleoside-RNA (MNXM1090787; rheaG:13936)
- a ribonucleoside 3'-phosphate (MNXM726502; chebi:13197), C5H8O7P*, charge -2, SMILES [*][C@@H]1O[C@H](CO)[C@@H](OP(=O)([O-])[O-])[C@H]1O
- a 5'-end 5'-dephospho-ribonucleotidyl-ribonucleotide-RNA (MNXM1563464; rheaG:19670)
- H2O (WATER; mnx:WATER), H2O, charge 0, SMILES [H]O[H]

The same reaction in each source database:
- Rhea 81375: a 5'-end 5'-dephospho-ribonucleotidyl-ribonucleotide-RNA + H2O = a ribonucleoside 3'-phosphate + a 5'-end dephospho-ribonucleoside-RNA + H(+)
